potassium voltage-gated channel Isk-related subfamily E member 4
KEGG ortholog K04898
Symbol: KCNE4

## Functional classification
* KEGG Orthology (KO) > Brite Hierarchies > Protein families: signaling and cellular processes > Ion channels
* Ion channels > Voltage-gated cation channels > Potassium channel, voltage-gated (Kv)

## Genes in model organisms
* Homo sapiens (human): KCNE4
* Mus musculus (house mouse): Kcne4
* Rattus norvegicus (rat): Kcne4
* Danio rerio (zebrafish): kcne4

## Cross-references
* GO: 0005249
* TC: 8.A.10.4

## References
* Levy DI et al. MiRP3 acts as an accessory subunit with the BK potassium channel. Am J Physiol Renal Physiol 295:F380-7 (2008) PMID:18463315
